MNXR145493: malonyl-[acyl-carrier-protein] carboxy-lyase

Reaction: CO2 (MNXM13) + Acetyl-ACP (MNXM727677) = Malonyl-acyl-carrierprotein- (MNXM731940)
Not balanced or not checked.
EC numbers: 2.3.1.-; 2.3.1.41 (beta-ketoacyl-[acyl-carrier-protein] synthase I); 4.1.1.-; 4.1.1.87 (malonyl-[malonate decarboxylase] decarboxylase)

The same reaction in each source database:
- ModelSEED rxn08861 (malonyl-[acyl-carrier-protein] carboxy-lyase; Malonyl-ACP decarboxylase; R09482): Malonyl-acyl-carrierprotein- = CO2 + Acetyl-ACP
- ModelSEED rxn27984 (MALONYL-ACPDECARBOX-RXN.d; Malonyl-ACP decarboxylase; malonyl-[acyl-carrier-protein] carboxy-lyase): Malonyl-acyl-carrierprotein- = CO2 + Acetyl-ACP
